# STXBP1
Organism: Homo sapiens
Identifier: P61764
Protein name: Syntaxin-binding protein 1

Regulation collected from pathway and interaction resources:
1. CDK5 (Cyclin-dependent kinase 5) inhibits STXBP1 [HPRD, PhosphoPoint, RLIMS-P, SPIKE, Wang, phosphoELM; PMID 12963086, 9933594, 15489225, 16189514]
2. APBA1 (Amyloid-beta A4 precursor protein-binding family A member 1) activates STXBP1 [HINT, HPRD, SIGNOR, Wang; PMID 15563604, 38072052, 9395480]
3. PRKCA (Protein kinase C alpha type) inhibits STXBP1 [HPRD, HPRD-phos, PhosphoPoint, PhosphoSite, SIGNOR, Wang, iPTMnet; PMID 12519779, 12950453, 8631738]
4. PRKCB (Protein kinase C beta type) inhibits STXBP1 [HPRD, HPRD-phos, PhosphoPoint, SIGNOR, iPTMnet; PMID 12519779, 12950453, 8631738]
5. PRKCG (Protein kinase C gamma type) inhibits STXBP1 [HPRD, HPRD-phos, PhosphoPoint, PhosphoSite, SIGNOR, iPTMnet; PMID 12519779, 12950453, 8631738]
6. ABL1 (Tyrosine-protein kinase ABL1) acts on STXBP1 [SPIKE; PMID 17892306, 20841568]
7. APBA2 (Amyloid-beta A4 precursor protein-binding family A member 2) activates STXBP1 [HINT, HPRD, SIGNOR; PMID 15563604, 9395480]
8. DYRK1A (Dual specificity tyrosine-phosphorylation-regulated kinase 1A) acts on STXBP1 [REACH, RLIMS-P, Sparser, iPTMnet; PMID 22765017, 32081899]
9. APBA3 (Amyloid-beta A4 precursor protein-binding family A member 3) activates STXBP1 [SIGNOR; PMID 9395480]
10. PRKCE (Protein kinase C epsilon type) inhibits STXBP1 [SIGNOR; PMID 29946239]
11. Signalling regulators without a cited paper, each activates STXBP1: RAB3A, SLC17A7, SLC18A2, SLC18A3, SYT1, UNC13B [Wang]
12. AR (Androgen receptor) regulates transcription of STXBP1 [HTRIdb; PMID 20610535]
13. Phosphorylation at Ser306 by PRKCB [HPRD, KEA, SIGNOR; PMID 12519779, 8631738]; PRKCA [HPRD, KEA, SIGNOR; PMID 12519779, 8631738]; PRKCG [HPRD, KEA, SIGNOR; PMID 12519779, 8631738]
14. Phosphorylation at Ser313 by PRKCB [HPRD, KEA, SIGNOR; PMID 12519779, 12950453, 8631738]; PRKCA [HPRD, KEA; PMID 12519779, 12950453, 8631738]; PRKCG [HPRD, KEA, SIGNOR; PMID 12519779, 12950453, 8631738]
15. Phosphorylation at Thr574 by CDK5 [KEA, RLIMS-P; PMID 9933594, 15489225]
16. Binding partners, no direction known: APP [HINT, InnateDB, IntAct, SPIKE; PMID 16049941, 21832049, 32814053, 17145710]; PLD2 [Cui2007, HPRD, NetPath, SPIKE, Wang; PMID 14744865]; STX11 [HINT, IntAct; PMID 25910212, 33961781, 25416956]; STX19 [HINT, HuRI, IntAct; PMID 25910212, 33961781, 25416956, 32296183]; STX1B [HPRD, KEGG; PMID 12093152]; STX3 [HINT, HPRD, SPIKE, Wang; PMID 33961781, 35271311, 17363971, 9045631]; STX5 [HINT, HuRI, IntAct; PMID 25910212, 32296183]; SYTL4 [HINT, HPRD, HuRI; PMID 15563604, 12590134]; TRIM38 [HINT, HuRI, IntAct; PMID 25910212, 25416956, 32296183]; ZEB1 [Cui2007, Wang]

Intercellular roles and location: intracellular
SIGNOR pathways: Neurotransmitters release
NetPath pathways: Epidermal growth factor receptor (EGFR)